Reaction: 1,2-Diacyl-sn-glycerol(14:0/22:6(4Z,7Z,10Z,13Z,16Z,19Z)) + ATP = 1-tetradecanoyl-2-4,7,10,13,16,19-docosahexaenoyl-sn-glycerol-3-phosphate + ADP
Not balanced or not checked.
Compounds:
- 1,2-Diacyl-sn-glycerol(14:0/22:6(4Z,7Z,10Z,13Z,16Z,19Z)) (MNXM1091509; biggM:12dgr140226n3)
- ATP (MNXM3; chebi:30616), C10H12N5O13P3, charge -4, SMILES NC1=NC=NC2=C1N=CN2[C@@H]1O[C@H](COP(=O)([O-])OP(=O)([O-])OP(=O)([O-])[O-])[C@@H](O)[C@H]1O
- 1-tetradecanoyl-2-4,7,10,13,16,19-docosahexaenoyl-sn-glycerol-3-phosphate (MNXM1093523; biggM:pa140226n3)
- ADP (MNXM40333; chebi:456216), C10H12N5O10P2, charge -3, SMILES NC1=NC=NC2=C1N=CN2[C@@H]1O[C@H](COP(=O)([O-])OP(=O)([O-])[O-])[C@@H](O)[C@H]1O

The same reaction in each source database:
- BiGG: ADP C10H12N5O10P2 + H+ + 1-tetradecanoyl-2-4,7,10,13,16,19-docosahexaenoyl-sn-glycerol-3-phosphate = ATP C10H12N5O13P3 + 1,2-Diacyl-sn-glycerol(14:0/22:6(4Z,7Z,10Z,13Z,16Z,19Z))

Names: Diacylglycerol kinase(14:0/22:6(4Z,7Z,10Z,13Z,16Z,19Z))

Source identifiers: BiGG DAGK_MYRS_DHA_c
MetaNetX MNXR155625
